Caption: Ubiquitination and Deubiquitination processes. These processes allow ubiquitin to be recycled, whereas the substrates undergo various fates. Ub: Ubiquitin; E1: Ubiquitin Activating Enzyme; E2: Ubiquitin Conjugating Enzyme; E3: Ubiquitin Ligase; DUB: Deubiquitinating Enzyme.
Paper: Ubiquitinations in the Notch Signaling Pathway. Julien Moretti, et al. Int J Mol Sci. 2013 Mar;14(3):6359-6381. PMC3634445, F3
Pathway figure: Ubiquitination and Deubiquitination processes
